# Protein AmpE (ampE, b0111, UniProt P0AE14)

Organism: Escherichia coli K-12 MG1655
General function: plasma membrane
Specific function: Putative signaling protein in beta-lactamase regulation. AmpE seems not to act as a direct sensor for beta-lactams.

## Gene Ontology
Function: integral component of membrane; plasma membrane